An enzyme

Reaction:
  2 L-dopa + O2 = 2 3,4-dihydroxyphenylpyruvate + 2 NH3

Reactions in KEGG:
  2 3,4-Dihydroxy-L-phenylalanine + Oxygen <=> 2 3-(3,4-Dihydroxyphenyl)pyruvate + 2 Ammonia (R08920)

Substrates:
  L-dopa; O2

Products:
  3,4-dihydroxyphenylpyruvate; NH3

Pathways:
  Tyrosine metabolism (map00350)
  Metabolic pathways (map01100)

Name of this enzyme: 3,4-dihydroxyphenylalanine oxidative deaminase
EC 1.13.12.15
Class: Oxidoreductases > Acting on single donors with incorporation of molecular oxygen (oxygenases) > With incorporation of one atom of oxygen (internal monooxygenases or internal mixed-function oxidases)
Systematic name: 3,4-dihydroxy-L-phenylalanine:oxygen oxidoreductase (deaminating)
Also called: 3,4-dihydroxy-L-phenylalanine: oxidative deaminase; oxidative deaminase; DOPA oxidative deaminase; DOPAODA

Comment:
  This enzyme is one of the three enzymes involved in L-dopa (3,4-dihydroxy-L-phenylalanine) catabolism in the non-oxygenic phototrophic bacterium Rubrivivax benzoatilyticus OU5 (and not Rhodobacter sphaeroides OU5 as had been thought [1]), the other two being EC 4.3.1.22 (dihydroxyphenylalanine reductive deaminase) and EC 2.6.1.49 (3,4-dihydroxyphenylalanine transaminase). In addition to L-dopa, the enzyme can also use L-tyrosine, L-phenylalanine, L-tryptophan and glutamate as substrate, but more slowly. The enzyme is inhibited by NADH and 2-oxoglutarate.

History:
  EC 1.13.12.15 created 2008

References:
  Ranjith NK et al. Purification and characterization of 3,4-dihydroxyphenylalanine oxidative deaminase from Rhodobacter sphaeroides OU5. Can J Microbiol 54:829-34 (2008) PMID:18923551
